slc25a1a (ZFIN:ZDB-GENE-040426-1172)
Organism: Danio rerio
Type: Gene Ontology causal activity model

Annotated activities:
- slc25a1a acts causally upstream of or within regulation of mitochondrion organization [PMID 23100451]